Gene cluster studied by experiment.
Organism: Bacteroides thetaiotaomicron
Genome: AE015928.1 , 5142097-5162752
Loci: BT3957-BT3965
Evidence: microarray, qPCR
PMID: 18996345

Genes in order:

BT_3957, 1-3948 (+): transcription factor, HTH_AraC,HTH_AraC,DBD-SUPERFAMILY + 0036286,DBD-SUPERFAMILY + 0035607
BT_3958, 4580-7732 (+): transporter, TC 1.B.14.6.1
BT_3959, 7757-9721 (+): SusD homolog
BT_3960, 9779-11305 (+): CAZyme, CBM32
BT_3961, 11331-12566 (+): hypothetical protein
BT_3962, 12848-15133 (+): CAZyme, GH92
BT_3963, 15140-17479 (+): CAZyme, GH92
BT_3964, 17509-18303 (+): putative secretory protein
BT_3965, 18386-20656 (+): CAZyme, GH92

Name of this entry: mucin degradation locus of Bacteroides thetaiotaomicron (PUL0471).